SBML model, repository farinasm/boolevard: T-LGL Survival Network 2011 (part 3 of 3)

Publication: PMID 22102804

The blood cancer T cell large granular lymphocyte (T-LGL) leukemia is a chronic disease characterized by a clonal proliferation of cytotoxic T cells. As no curative therapy is yet known for this disease, identification of potential therapeutic targets is of immense importance. In this paper, we perform a comprehensive dynamical and structural analysis of a network model of this disease. By employing a network reduction technique, we identify the stationary states (fixed points) of the system, representing normal and diseased (T-LGL) behavior, and analyze their precursor states (basins of attraction) using an asynchronous Boolean dynamic framework. This analysis identifies the T-LGL states of 54 components of the network, out of which 36 (67%) are corroborated by previous experimental evidence and the rest are novel predictions. We further test and validate one of these newly identified states experimentally. Specifically, we verify the prediction that the node SMAD is over-active in leukemic T-LGL by demonstrating the predominant phosphorylation of the SMAD family members Smad2 and Smad3. Our systematic perturbation analysis using dynamical and structural methods leads to the identification of 19 potential therapeutic targets, 68% of which are corroborated by experimental evidence. The novel therapeutic targets provide valuable guidance for wet-bench experiments. In addition, we successfully identify two new candidates for engineering long-lived T cells necessary for the delivery of virus and cancer vaccines. Overall, this study provides a bird's-eye-view of the avenues available for identification of therapeutic targets for similar diseases through perturbation of the underlying signal transduction network.

- IFNG [cytosol]: level 1 if S_35 = 1 and S_32 = 1 and not (S_52 = 1 or S_4 = 1 or S_16 = 1) or S_41 = 1 and S_32 = 1 and not (S_52 = 1 or S_4 = 1 or S_16 = 1) or S_55 = 1 and S_32 = 1 and not (S_52 = 1 or S_4 = 1 or S_16 = 1); otherwise 0
   inputs: P2 [cytosol] (inhibits), IL15 [extracellular] (activates), Stimuli [extracellular] (activates), IFNGT [cytosol] (activates), Apoptosis [cytosol] (inhibits), SMAD [cytosol] (inhibits), IL2 [cytosol] (activates)
   IL15 positively regulates IFNG [1, 4]. IL2 positively regulates IFNG [1, 4].
- GZMB [cytosol]: level 1 if S_53 = 1 and S_25 = 1 and not (S_4 = 1) or S_3 = 1 and not (S_4 = 1); otherwise 0
   inputs: Apoptosis [cytosol] (inhibits), IFNG [cytosol] (activates), TBET [cytosol] (activates), CREB [cytosol] (activates)
   CREB in conjunction with IFNG positively regulate GZMB [1, 3]. TBET positively regulates GZMB [1, 2, 3]. Apoptosis negatively regulates GZMB.
- P27 [cytosol]: level 1 if S_6 = 1 and not (S_4 = 1); otherwise 0
   inputs: STAT3 [cytosol] (activates), Apoptosis [cytosol] (inhibits)
   STAT3 positively regulates p27 [1, 2, 3].Apoptosis negatively regulates p27.
- ERK [cytosol]: level 1 if S_11 = 1 and S_43 = 1 and not (S_4 = 1); otherwise 0
   inputs: MEK [cytosol] (activates), Apoptosis [cytosol] (inhibits), PI3K [cytosol] (activates)
   MEK in conjunction with PI3K positively regulates Erk [1, 2, 3, 4].Apoptosis negatively regulates Erk.
- BID [cytosol]: level 1 if S_26 = 1 and not (S_5 = 1 or S_4 = 1 or S_44 = 1) or S_8 = 1 and not (S_5 = 1 or S_4 = 1 or S_44 = 1); otherwise 0
   inputs: MCL1 [cytosol] (inhibits), Caspase [cytosol] (activates), Apoptosis [cytosol] (inhibits), GZMB [cytosol] (activates), BclxL [cytosol] (inhibits)
   Caspase positively regulates BID [1, 3, 4, 8]. GZMB positively regulates BID [1, 2, 5, 6, 8]. Bclxl negatively regulates BID [1, 8]. MCL1 negatively regulates BID [1, 7, 8]. Apoptosis negatively regulates BID.
- RANTES [cytosol]: level 1 if S_23 = 1 and not (S_4 = 1); otherwise 0
   inputs: Apoptosis [cytosol] (inhibits), NFKB [cytosol] (activates)
   NFKB positively regulates RANTES [1, 2, 3, 4].Apoptosis negatively regulates RANTES.
- SPHK1 [cytosol]: level 1 if S_60 = 1 and not (S_4 = 1); otherwise 0
   inputs: PDGFR [cytosol] (activates), Apoptosis [cytosol] (inhibits)
   PDGFR positively regulates SPHK1 [1, 2, 3, 4]. Apoptosis negatively regulates SPHK1.
- IFNGT [cytosol]: level 1 if S_3 = 1 and not (S_4 = 1) or S_48 = 1 and not (S_4 = 1) or S_6 = 1 and not (S_4 = 1); otherwise 0
   inputs: STAT3 [cytosol] (activates), Apoptosis [cytosol] (inhibits), TBET [cytosol] (activates), NFAT [cytosol] (activates)
   STAT3 positively regulates IFNGT [1, 4]. NFAT positively regulates IFNGT [1, 2, 4]. TBET positively regulates IFNGT [1, 3, 4]. Apoptosis negatively regulates IFNGT .
- SOCS [cytosol]: level 1 if S_49 = 1 and not (S_4 = 1 or S_55 = 1 or S_41 = 1); otherwise 0
   inputs: IL15 [extracellular] (inhibits), Apoptosis [cytosol] (inhibits), JAK [cytosol] (activates), IL2 [cytosol] (inhibits)
   JAK positively regulates SOCS [1, 2, 3]. IL15 negatively regulates SOCS [1, 3]. IL2 negatively regulates SOCS [1, 3]Apoptosis negatively regulates SOCS.
- FasL [cytosol]: level 1 if S_28 = 1 and not (S_4 = 1) or S_23 = 1 and not (S_4 = 1) or S_6 = 1 and not (S_4 = 1) or S_48 = 1 and not (S_4 = 1); otherwise 0
   inputs: STAT3 [cytosol] (activates), ERK [cytosol] (activates), Apoptosis [cytosol] (inhibits), NFKB [cytosol] (activates), NFAT [cytosol] (activates)
   ERK positively regulates FASL [1, 4]. STAT3 positively regulates FASL [1, 4]. NFKB positively regulates FASL [1, 2, 4]. NFAT positively regulates FASL [1, 3, 4]. Apoptosis negatively regulates FASL.
- IL2RBT [cytosol]: level 1 if S_28 = 1 and S_3 = 1 and not (S_4 = 1); otherwise 0
   inputs: ERK [cytosol] (activates), Apoptosis [cytosol] (inhibits), TBET [cytosol] (activates)
   ERK and TBET in conjunction activates IL2RBT [1, 2, 3, 4, 5].Apoptosis negatively regulates IL2RBT.
- FYN [cytosol]: level 1 if S_18 = 1 and not (S_4 = 1) or S_22 = 1 and not (S_4 = 1); otherwise 0
   inputs: TCR [cytosol] (activates), Apoptosis [cytosol] (inhibits), IL2RB [cytosol] (activates)
   TCR positively regulates FYN [1, 2, 4]. IL2RB positively regulates FYN [1, 3, 4].Apoptosis negatively regulates FYN.
- ZAP70 [cytosol]: level 1 if S_50 = 1 and not (S_4 = 1 or S_37 = 1); otherwise 0
   inputs: LCK [cytosol] (activates), Apoptosis [cytosol] (inhibits), FYN [cytosol] (inhibits)
   LCK positively regulates ZAP70 [1, 2, 3, 4]. FYN negatively regulates ZAP70 [1, 4]. Apoptosis negatively regulates ZAP70.
- IL2RA [cytosol]: level 1 if S_41 = 1 and S_51 = 1 and not (S_39 = 1 or S_4 = 1); otherwise 0
   inputs: Apoptosis [cytosol] (inhibits), IL2RA [cytosol] (inhibits), IL2RAT [cytosol] (activates), IL2 [cytosol] (activates)
   IL2 with IL2RAT positively regulates IL2RA [1, 3, 4].  Apoptosis negatively regulates IL2RA.
- IAP [cytosol]: level 1 if S_23 = 1 and not (S_29 = 1 or S_4 = 1); otherwise 0
   inputs: BID [cytosol] (inhibits), Apoptosis [cytosol] (inhibits), NFKB [cytosol] (activates)
   NFKB activates the transcription of IAP [1, 2, 3, 4]. BID negatively regulates IAP [1, 4]. Apoptosis negatively regulates IAP.
- IL2 [cytosol]: level 1 if S_23 = 1 and not (S_4 = 1 or S_3 = 1) or S_48 = 1 and not (S_4 = 1 or S_3 = 1) or S_6 = 1 and not (S_4 = 1 or S_3 = 1); otherwise 0
   inputs: STAT3 [cytosol] (activates), Apoptosis [cytosol] (inhibits), NFAT [cytosol] (activates), TBET [cytosol] (inhibits), NFKB [cytosol] (activates)
   STAT3 positively regulates IL2 [1, 6]. NFAT positively regulates IL2 [1, 3, 6]. NFKB positively regulates IL2 [1, 3, 4, 5, 6]. TBET and Apoptosis negatively regulates IL2 [1, 2, 6].
- PI3K [cytosol]: level 1 if S_60 = 1 and not (S_4 = 1) or S_46 = 1 and not (S_4 = 1); otherwise 0
   inputs: PDGFR [cytosol] (activates), Apoptosis [cytosol] (inhibits), RAS [cytosol] (activates)
   RAS or PDGFR independently positively regulate PI3K [1, 2, 3, 4].Apoptosis negatively regulates PI3K.
- BclxL [cytosol]: level 1 if S_6 = 1 and not (S_59 = 1 or S_29 = 1 or S_4 = 1 or S_26 = 1) or S_23 = 1 and not (S_59 = 1 or S_29 = 1 or S_4 = 1 or S_26 = 1); otherwise 0
   inputs: STAT3 [cytosol] (activates), BID [cytosol] (inhibits), Apoptosis [cytosol] (inhibits), GZMB [cytosol] (inhibits), DISC [cytosol] (inhibits), NFKB [cytosol] (activates)
   STAT3 positively regulates Bclxl [1, 6]. NFKB positively regulates Bclxl [1, 4, 5, 6].
- Cytoskeleton_signaling [cytosol]: level 1 if S_37 = 1 and not (S_4 = 1); otherwise 0
   inputs: Apoptosis [cytosol] (inhibits), FYN [cytosol] (activates)
   FYN positively regulates Cytoskeleton_signaling [1, 2].Apoptosis negatively regulates Cytoskeleton_signaling.
- RAS [cytosol]: level 1 if S_20 = 1 and not (S_12 = 1 or S_4 = 1) or S_19 = 1 and not (S_12 = 1 or S_4 = 1); otherwise 0
   inputs: GRB2 [cytosol] (activates), PLCG1 [cytosol] (activates), GAP [cytosol] (inhibits), Apoptosis [cytosol] (inhibits)
   GRB2 positively regulates Ras [1, 3]. PLCG1 positively regulates Ras [1, 3].
- FasT [cytosol]: level 1 if S_23 = 1 and not (S_4 = 1); otherwise 0
   inputs: Apoptosis [cytosol] (inhibits), NFKB [cytosol] (activates)
   NFKB positively regulates FasT [1, 2, 3]. Apoptosis negatively regulates FasT.
- NFAT [cytosol]: level 1 if S_43 = 1 and not (S_4 = 1); otherwise 0
   inputs: Apoptosis [cytosol] (inhibits), PI3K [cytosol] (activates)
   PI3K positively regulates NFAT [1, 2]Apoptosis negatively regulates NFAT.
- JAK [cytosol]: level 1 if S_30 = 1 and not (S_33 = 1 or S_4 = 1 or S_15 = 1) or S_25 = 1 and not (S_33 = 1 or S_4 = 1 or S_15 = 1) or S_22 = 1 and not (S_33 = 1 or S_4 = 1 or S_15 = 1) or S_39 = 1 and not (S_33 = 1 or S_4 = 1 or S_15 = 1); otherwise 0
   inputs: CD45 [extracellular] (inhibits), SOCS [cytosol] (inhibits), Apoptosis [cytosol] (inhibits), IL2RB [cytosol] (activates), RANTES [cytosol] (activates), IL2RA [cytosol] (activates), IFNG [cytosol] (activates)
   IFNG positively regulates JAK [1, 2, 8]. IL2RA positively regulates JAK [1, 3, 4, 8]. IL2RB positively regulates JAK [1, 6, 8]. RANTES positively regulates JAK [1, 7, 8]. CD45 negatively regulates JAK [1, 5, 8]. SOCS negatively regulates JAK [1, 8].Apoptosis negatively regulates JAK.
- LCK [cytosol]: level 1 if S_18 = 1 and not (S_38 = 1 or S_4 = 1) or S_22 = 1 and not (S_38 = 1 or S_4 = 1) or S_15 = 1 and not (S_4 = 1); otherwise 0
   inputs: CD45 [extracellular] (activates), TCR [cytosol] (activates), Apoptosis [cytosol] (inhibits), IL2RB [cytosol] (activates), ZAP70 [cytosol] (inhibits)
   CD45 activates LCK [1, 2, 5, 8]. IL2RB activates LCK [1, 7, 8]. TCR activates LCK [1, 2, 4, 5, 6, 8]. ZAP70 negatively regulates LCK [1, 8]Apoptosis negatively regulates LCK.
- IL2RAT [cytosol]: level 1 if S_41 = 1 and (S_6 = 1 or S_23 = 1) and not (S_4 = 1); otherwise 0
   inputs: STAT3 [cytosol] (activates), Apoptosis [cytosol] (inhibits), IL2 [cytosol] (activates), NFKB [cytosol] (activates)
   IL2 in conjunction with either STAT3 or NFKB positively regulates IL2RAT [1, 2, 3, 4, 5].Apoptosis negatively regulates IL2RAT. PMID018852469
- P2 [cytosol]: level 1 if S_52 = 1 and not (S_4 = 1 or S_7 = 1) or S_25 = 1 and not (S_4 = 1 or S_7 = 1); otherwise 0
   inputs: P2 [cytosol] (activates), Stimuli2 [extracellular] (inhibits), Apoptosis [cytosol] (inhibits), IFNG [cytosol] (activates)
   IFNG positively regulates P2 [1, 2]. P2 positively regulates P2 [1, 2]. Sti
- CREB [cytosol]: level 1 if S_28 = 1 and S_25 = 1 and not (S_4 = 1); otherwise 0
   inputs: ERK [cytosol] (activates), Apoptosis [cytosol] (inhibits), IFNG [cytosol] (activates)
   ERK positively regulates CREB [1, 3, 4, 5]. IFN positively regulates CREB [1, 2, 5].Apoptosis negatively regulates CREB.
- FLIP [cytosol]: level 1 if S_23 = 1 and not (S_4 = 1 or S_59 = 1) or S_53 = 1 and S_25 = 1 and not (S_4 = 1 or S_59 = 1); otherwise 0
   inputs: Apoptosis [cytosol] (inhibits), DISC [cytosol] (inhibits), IFNG [cytosol] (activates), NFKB [cytosol] (activates), CREB [cytosol] (activates)
   NFKB positively regulates FLIP [1, 2, 5]. CREB in conjunction with IFNG positively regulates FLIP [1, 3, 4, 5]. DISC negatively regulates FLIP [1, 5]Apoptosis negatively regulates FLIP [1]
- Proliferation [cytosol]: level 1 if S_6 = 1 and not (S_27 = 1 or S_4 = 1); otherwise 0
   inputs: STAT3 [cytosol] (activates), P27 [cytosol] (inhibits), Apoptosis [cytosol] (inhibits)
   STAT3 positively regulates Proliferation [1, 3].P27 negatively regulates Proliferation [1, 2, 3]. Apoptosis negatively regulates Proliferation.
- TPL2 [cytosol]: level 1 if S_2 = 1 and not (S_4 = 1) or S_43 = 1 and S_10 = 1 and not (S_4 = 1); otherwise 0
   inputs: TAX [extracellular] (activates), Apoptosis [cytosol] (inhibits), TNF [cytosol] (activates), PI3K [cytosol] (activates)
   TAX positively regulates Tpl2 [1, 4, 5]. PI3K in conjunction with TNF positively regulates Tpl2 [1, 2, 3, 5]. Apoptosis negatively regulates Tpl2.
- TRADD [cytosol]: level 1 if S_10 = 1 and not (S_1 = 1 or S_4 = 1 or S_40 = 1); otherwise 0
   inputs: Apoptosis [cytosol] (inhibits), TNF [cytosol] (activates), IAP [cytosol] (inhibits), A20 [cytosol] (inhibits)
   TNF positively regulates TRADD [1, 4]]. A20 directly inhibits TRADD [1, 3, 4]. IAP directly inhibits TRADD [1, 2, 4]. Apoptosis negatively regulates TRADD.
- DISC [cytosol]: level 1 if S_47 = 1 and (S_14 = 1 or S_17 = 1 and not (S_54 = 1) or S_17 = 1 and S_41 = 1) and not (S_4 = 1); otherwise 0
   inputs: FasT [cytosol] (activates), Ceramide [cytosol] (activates), Fas [cytosol] (activates), Apoptosis [cytosol] (inhibits), FLIP [cytosol] (inhibits), IL2 [cytosol] (activates)
   Ceramide positively regulates DISC [1, 6]. FasT in conjunction with either Fas or IL2 activates DISC [1, 2, 3, 4, 6]. FLIP negative regulates DISC [1, 5, 6].Apoptosis negatively regulates DISC [1].
- PDGFR [cytosol]: level 1 if S_42 = 1 and not (S_4 = 1) or S_13 = 1 and not (S_4 = 1); otherwise 0
   inputs: S1P [cytosol] (activates), Apoptosis [cytosol] (inhibits), PDGF [extracellular] (activates)
   S1P positively regulates PDGFR [1, 2, 3]. PDGF positively regulates PDGFR [1, 2, 3]. Apoptosis negatively regulates PDGFR.